Mufangji Decoction and Its Active Ingredient Patchouli Alcohol Inhibit Tumor Growth through Regulating Akt/mTOR-Mediated Autophagy in Nonsmall-Cell Lung Cancer
Mufangji Decoction and Its Active Ingredient Patchouli Alcohol Inhibit Tumor Growth through Regulating Akt/mTOR-Mediated Autophagy in Nonsmall-Cell Lung Cancer. Liu Yang, et al. Evid Based Complement Alternat Med. 2021;2021:2373865. PMC8577897, F7

Potential mechanism of Mufangji Decoction and its effective component patchouli alcohol in inducing NSCLC autophagy through the Akt/mTOR signaling pathway.
